Curated chemical-gene interactions, Comparative Toxicogenomics Database
Organism: Mus musculus

The compound results in decreased activity of protein:
- Cat (PMID 26086122)

Effects on cell and tissue processes:
- the compound results in increased apoptotic process, in Blood Cells, Cell Line, Tumor (PMID 26086122)
- Acetylcysteine inhibits the reaction [the compound results in decreased cell population proliferation], in Blood Cells, Cell Line, Tumor (PMID 26086122)
- the compound results in decreased cell population proliferation, in Blood Cells, Cell Line, Tumor (PMID 26086122)
- the compound results in increased cell population proliferation, in Lymphocytes (PMID 26086122)
- the compound results in increased negative regulation of mitotic cell cycle, in Blood Cells, Cell Line, Tumor (PMID 26086122)
- the compound results in decreased peroxidase activity, in Blood Cells, Cell Line, Tumor (PMID 26086122)
- the compound results in increased reactive oxygen species metabolic process, in Blood Cells, Cell Line, Tumor (PMID 26086122)
- the compound results in increased regulation of mitochondrial membrane potential, in Blood Cells, Cell Line, Tumor (PMID 26086122)
- the compound results in increased superoxide dismutase activity, in Blood Cells, Cell Line, Tumor (PMID 26086122)

Compound: psilostachyin C (MeSH C560366)
